One subsystem of Salb-GEM, a genome-scale metabolic model of Streptomyces albus J1074: 6 reactions and 17 genes.
The model file names no subsystems; reactions are grouped by the subsystem or pathway that their identifiers have in BiGG, VMH, KEGG or MetaCyc, so a group may be only a fragment of its pathway.

1. L-arginine transport via ABC system, EC 3.6.3.21
   L-Arginine [extracellular] + ATP [cytoplasm] + H2O [cytoplasm] → ADP [cytoplasm] + L-Arginine [cytoplasm] + H+ [cytoplasm] + Phosphate [cytoplasm]
   Genes: XNR_0501 or XNR_1082 or XNR_1541 or XNR_1734 or XNR_5081 or (XNR_5288 and XNR_1732 and XNR_1733 and XNR_1731)
   Note: Included by getModelFromHomology

2. L-asparagine transport via ABC system/putative L-asparagine permease
   L-Asparagine [extracellular] + ATP [cytoplasm] + H2O [cytoplasm] → ADP [cytoplasm] + L-Asparagine [cytoplasm] + H+ [cytoplasm] + Phosphate [cytoplasm]
   Genes: XNR_1788
   Note: Included by getModelFromHomology

3. L-lysine transport via ABC system, EC 3.6.3.21
   ATP [cytoplasm] + H2O [cytoplasm] + L-Lysine [extracellular] → ADP [cytoplasm] + H+ [cytoplasm] + L-Lysine [cytoplasm] + Phosphate [cytoplasm]
   Genes: XNR_0501 or XNR_1082 or XNR_1541 or XNR_1734 or XNR_5081 or (XNR_5288 and XNR_1732 and XNR_1733 and XNR_1731)
   Note: Included by getModelFromHomology

4. L-threonine transport via ABC system
   ATP [cytoplasm] + H2O [cytoplasm] + L-Threonine [extracellular] → ADP [cytoplasm] + H+ [cytoplasm] + Phosphate [cytoplasm] + L-Threonine [cytoplasm]
   Genes: XNR_4872 and XNR_4871 and XNR_4874 and XNR_4873 and XNR_4875
   Note: Included by getModelFromHomology

5. Serine transport via ABC system
   ATP [cytoplasm] + H2O [cytoplasm] + L-Serine [extracellular] → ADP [cytoplasm] + H+ [cytoplasm] + Phosphate [cytoplasm] + L-Serine [cytoplasm]
   Genes: XNR_1210 or XNR_1211
   Note: Included by getModelFromHomology

6. glycine transport via proton symport
   ATP [cytoplasm] + Glycine [extracellular] + H2O [cytoplasm] → ADP [cytoplasm] + Glycine [cytoplasm] + H+ [cytoplasm] + Phosphate [cytoplasm]
   Note: Transport reactions without gene associations to test for growth in draft model

Subsystem: ATP-driven transport